# TNFRSF1B
Organism: Homo sapiens
Protein name: Tumor necrosis factor receptor superfamily member 1B

Ligands in cell-cell communication lists:
1. TNF (Tumor necrosis factor): listed by Baccin 2019 (via LIANA), CellCall (via LIANA), CellChatDB (via LIANA), CellChatDB v2, CellPhoneDB v5, CellTalkDB, Cellinker (via LIANA), ConnectomeDB2025, EMBRACE (via LIANA), Guide to Pharmacology (via LIANA), HPMR (via LIANA), ICELLNET (via LIANA), ICELLNET v2, LIANA consensus, LRdb, NicheNet v1, NicheNet v2, OmniPath ligrecextra, Pavlicev 2017, Qiao 2014, Ramilowski 2015, Raredon 2019, connectomeDB2020, iTALK; TNF signalling; secreted signaling; KEGG: hsa04060; Signaling by Tumor necrosis factor; ligand-receptor; Cytokine: TNF; plasma membrane; secreted ligand; literature supported; stimulation; TNF; PMID 11239407, 19084540, 2158863, 7664431, 17195449, 14743216, 11448951, 16170321, 24070898, 7930591, 7852363, 14732063, 8590321, 8182064, 15485837, 19287455, 12040173, 8805640, 9568681, 17151142, 1328224, 1310388, 7966397, 15173183, 9488135, 21081755, 2172983, 15450251, 1655744, 17145710
2. LTA (Lymphotoxin-alpha): listed by Baccin 2019 (via LIANA), CellCall (via LIANA), CellChatDB (via LIANA), CellChatDB v2, CellPhoneDB (via LIANA), CellPhoneDB v5, CellTalkDB, Cellinker (via LIANA), ConnectomeDB2025, EMBRACE (via LIANA), Guide to Pharmacology (via LIANA), ICELLNET (via LIANA), ICELLNET v2, LIANA consensus, LRdb, NicheNet v1, NicheNet v2, OmniPath ligrecextra, Pavlicev 2017, Qiao 2014, Ramilowski 2015, connectomeDB2020, iTALK; LT signalling; secreted signaling; KEGG: hsa04060; Signaling by Tumor necrosis factor; ligand-receptor; Cytokine: TNF; secreted ligand; literature supported; stimulation; PMID 7995952, 9552007, 8123048, 2160731, 8182064, 1328224, 1310388
3. OMG (Oligodendrocyte-myelin glycoprotein): listed by Cellinker (via LIANA), EMBRACE (via LIANA), HPMR (via LIANA), LIANA consensus, LRdb, NicheNet v1, NicheNet v2, OmniPath ligrecextra, Ramilowski 2015, connectomeDB2020, iTALK; plasma membrane ligand; literature supported; stimulation; PMID 14966521
4. GRN (Progranulin): listed by CellPhoneDB (via LIANA), CellTalkDB, ConnectomeDB2025, ICELLNET v2, LIANA consensus, NicheNet v1, NicheNet v2, connectomeDB2020; Cytokine: TNF; secreted ligand; inferred from the human pair; predicted; PMID 21393509, 29740434
5. ADAM17 (Disintegrin and metalloproteinase domain-containing protein 17): listed by NicheNet v1; predicted
6. CALM1 (Calmodulin-1): listed by NicheNet v1; predicted
7. HSP90B1 (Endoplasmin): listed by NicheNet v1; predicted
8. TRAF2 (TNF receptor-associated factor 2): listed by NicheNet v2